Ortholog: arylsulfatase D/F/H
KEGG ortholog K12374
Symbol: ARSD_F_H
EC: 3.1.6.-

Functional classification
KEGG Orthology (KO) > Not Included in Pathway or Brite > Unclassified: metabolism > Enzymes with EC numbers

Genes in model organisms
Homo sapiens (human): ARSH, ARSD, ARSF
Danio rerio (zebrafish): arsh

Cross-references
GO: 0004065

References
Sardiello M et al. Sulfatases and sulfatase modifying factors: an exclusive and promiscuous relationship. Hum Mol Genet 14:3203-17 (2005) doi:10.1093/hmg/ddi351
Franco B et al. A cluster of sulfatase genes on Xp22.3: mutations in chondrodysplasia punctata (CDPX) and implications for warfarin embryopathy. Cell 81:15-25 (1995) PMID:7720070
Urbitsch P et al. Arylsulfatase D gene in Xp22.3 encodes two protein isoforms. DNA Cell Biol 19:765-73 (2000) doi:10.1089/104454900750058125
Puca AA et al. Identification by shotgun sequencing, genomic organization, and functional analysis of a fourth arylsulfatase gene (ARSF) from the Xp22.3 region. Genomics 42:192-9 (1997) PMID:9192838
